# PVT1 (Pvt1 oncogene)

Organism: Homo sapiens
Source: OmniPath curated lncRNA targets

Targets, direction not stated (1):
- MYC (MYC proto-oncogene, bHLH transcription factor): ncRDeathDB; PMID 24926545
